sintGEM: Reactions with no subsystem (part 3 of 12)
Organism: Sungouiella intermedia
1939 reactions and 441 genes.

- glutathione [cytoplasm] ⇌ glutathione [vacuole]. glutathione transport, encoded by YLL048C [Seq_1236] or YLL048C [Seq_2231] or YLL048C [Seq_3160] or YLL048C [Seq_3372] or YLL048C [Seq_3625] or YLL048C [Seq_398] or YLL048C [Seq_5017] or YLL048C [Seq_5227] or YLL048C [Seq_580] or YLL048C [Seq_620]. PMID 10790694.
- glutathione → L-cysteinylglycine + 5-oxo-L-proline in the cytoplasm. Glutathione-specific gamma-glutamylcyclotransferase (Gamma-GCG) (EC 4.3.2.-), encoded by YER163C [Seq_4136]. NOTES: added after new annotation (PR #142)
- ATP + 2 H2O + 5-oxo-L-proline → ADP + H+ + L-glutamate + phosphate in the cytoplasm. 5-oxo-L-proline amidohydrolase (ATP-hydrolysing) (EC 3.5.2.9), encoded by YKL215C [Seq_327] or YKL215C [Seq_3850] or YKL215C [Seq_3881] or YKL215C [Seq_3922] or YKL215C [Seq_729]. NOTES: added after new annotation (PR #142)
- glutathione + RX ⇌ HX + R-S-glutathione in the cytoplasm. Glutathione S-transferase 1 (EC 2.5.1.18) (GST-I), encoded by YMR250W [Seq_783] or YKR078W [Seq_4352]. NOTES: added after new annotation (PR #142)
- 2 glutathione + dehydroascorbate ⇌ glutathione disulfide + ascorbate in the cytoplasm. glutathione:dehydroascorbate oxidoreductase (EC 2.5.1.18, 1.8.5.1), encoded by YKR078W [Seq_4352]. NOTES: added after new annotation (PR #142)
- glutathione [cytoplasm] ⇌ glutathione [endoplasmic reticulum]. glutathione transport, no gene assigned. NOTES: added after Gapfilling (PR #185); MNXR100449
- RX + glutathione ⇌ HX + R-S-glutathione in the endoplasmic reticulum. Glutathione S-transferase 1 (EC 2.5.1.18) (GST-I), encoded by YIR038C [Seq_1026] or YIR038C [Seq_4113] or YIR038C [Seq_4819]. NOTES: added after new annotation (PR #142)
- 1-(sn-glycero-3-phospho)-1D-myo-inositol [extracellular] ⇌ 1-(sn-glycero-3-phospho)-1D-myo-inositol [cytoplasm]. glycero-3-phospho-1-inositol transport, encoded by YCR098C [Seq_3803]. PMID 15145930.
- 1-(sn-glycero-3-phospho)-1D-myo-inositol [cell envelope] ⇌ 1-(sn-glycero-3-phospho)-1D-myo-inositol [cytoplasm]. 1-(sn-glycero-3-phospho)-1D-myo-inositol transport, cell envelope-cytoplasm, encoded by YCR098C [Seq_3803].
- sn-glycero-3-phosphocholine [extracellular] ⇌ sn-glycero-3-phosphocholine [cytoplasm]. glycero-3-phosphocholine transport, encoded by YCR098C [Seq_3803]. PMID 15145930.
- sn-glycero-3-phosphocholine [endoplasmic reticulum membrane] ⇌ sn-glycero-3-phosphocholine [cytoplasm]. sn-glycero-3-phosphocholine transport, ER membrane-cytoplasm, no gene assigned.
- sn-glycero-3-phosphocholine [cell envelope] ⇌ sn-glycero-3-phosphocholine [cytoplasm]. sn-glycero-3-phosphocholine transport, cell envelope-cytoplasm, encoded by YCR098C [Seq_3803].
- glycerol [extracellular] + H+ [extracellular] → glycerol [cytoplasm] + H+ [cytoplasm]. glycerol transport, encoded by YDR536W [Seq_847] or YPL189W [Seq_281]. PMID 15703210, 21623372.
- glycogen [cytoplasm] → glycogen [vacuole]. glycogen vacuolar 'transport' via autophagy, no gene assigned. PMID 11486014.
- GDP [mitochondrion] + GTP [cytoplasm] + H+ [cytoplasm] → GDP [cytoplasm] + GTP [mitochondrion] + H+ [mitochondrion]. GTP/GDP translocase, encoded by YDL198C [Seq_1576]. PMID 14998997.
- guanine [extracellular] + H+ [extracellular] ⇌ guanine [cytoplasm] + H+ [cytoplasm]. guanine transport, encoded by YER056C [Seq_2544] or YGL186C [Seq_1825].
- guanine [cytoplasm] ⇌ guanine [mitochondrion]. guanine transport, no gene assigned.
- H+ [extracellular] + myo-inositol [extracellular] → H+ [cytoplasm] + myo-inositol [cytoplasm]. inositol transport, encoded by YOL103W [Seq_4611].
- myo-inositol [cytoplasm] ⇌ myo-inositol [endoplasmic reticulum membrane]. myo-inositol transport, cytoplasm-ER membrane, no gene assigned.
- myo-inositol + NAD ⇌ H+ + NADH + scyllo-inosose in the cytoplasm. myo-Inositol:D+ 2-oxidoreductase (EC 1.1.1.18), encoded by Seq_3695.
- myo-inositol + oxygen → H+ + H2O + D-glucuronate in the cytoplasm. myo-Inositol:oxygen oxidoreductase (EC 1.13.99.1), encoded by Seq_3559.
- iron(2+) [extracellular] → iron(2+) [cytoplasm]. iron (II) transport, encoded by YMR058W [Seq_1364] or YMR058W [Seq_2478]. PMID 9115232.
- isoamyl acetate [cytoplasm] → isoamyl acetate [extracellular]. isoamyl acetate transport, no gene assigned. PMID 10653746.
- isobutyl acetate [cytoplasm] → isobutyl acetate [extracellular]. isobutyl acetate transport, no gene assigned. PMID 10653746.
- isopentenyl diphosphate [cytoplasm] ⇌ isopentenyl diphosphate [mitochondrion]. isopentenyl diphosphate transport, no gene assigned. PMID 11583838.
- H+ [extracellular] + L-arginine [extracellular] ⇌ H+ [cytoplasm] + L-arginine [cytoplasm]. L-arganine transport, encoded by YDR508C [Seq_1249] or YDR508C [Seq_1764] or YDR508C [Seq_21] or YNL268W [Seq_2822] or YDR508C [Seq_3911] or YDR508C [Seq_4278] or YDR508C [Seq_4658] or CIC11T00000001530.
- H+ [vacuole] + L-arginine [cytoplasm] → H+ [cytoplasm] + L-arginine [vacuole]. L-arganine transport, encoded by YOL092W [Seq_4317]. PMID 15572352.
- L-arginine [vacuole] ⇌ L-arginine [cytoplasm]. Probable vacuolar amino acid transporter YPQ3 (PQ-loop repeat-containing protein 3) (Protein RTC2) (Restriction of telomere capping protein 2), encoded by YDR352W [Seq_37] or YOL092W [Seq_4317] or YDR352W [Seq_4691]. NOTES: added after new annotation (PR #142)
- H+ [cytoplasm] + L-arginine [cytoplasm] → H+ [mitochondrion] + L-arginine [mitochondrion]. arginine transport, encoded by YOL092W [Seq_4317]. PMID 9874237.
- ADP + H+ + N(omega)-phospho-L-arginine ⇌ ATP + L-arginine in the cytoplasm. ATP:L-arginine Nomega-phosphotransferase (EC 2.7.3.3), no gene assigned. NOTES: added after the Biolog update (PR #149); rhea:22940;N(omega)-phospho-L-arginine_P Source
- H+ [extracellular] + L-asparagine [extracellular] ⇌ H+ [cytoplasm] + L-asparagine [cytoplasm]. L-asparagine transport, encoded by YDR508C [Seq_1249] or YPL265W [Seq_1368] or YDR508C [Seq_1764] or YDR508C [Seq_21] or YPL265W [Seq_3448] or YDR508C [Seq_3911] or YDR508C [Seq_4278] or YDR508C [Seq_4658] or CIC11T00000001530. PMID 8660458.
- H+ [vacuole] + L-asparagine [cytoplasm] → H+ [cytoplasm] + L-asparagine [vacuole]. L-asparagine transport, encoded by YJR001W [Seq_4411]. PMID 11274162.
- L-asparagine [cytoplasm] → L-asparagine [mitochondrion]. asparagine transport, encoded by YDR508C [Seq_1249] or YDR508C [Seq_1764] or YDR508C [Seq_21] or YDR508C [Seq_3911] or YDR508C [Seq_4278] or YDR508C [Seq_4658] or CIC11T00000001530.
- (R)-carnitine [extracellular] ⇌ (R)-carnitine [cytoplasm]. L-carnitine transport, encoded by YBR132C [Seq_127] or YBR132C [Seq_1475] or YBR132C [Seq_1600] or YBR132C [Seq_2532] or YBR132C [Seq_517].
- (R)-carnitine [cytoplasm] → (R)-carnitine [peroxisome]. carnitine transport, no gene assigned.
- (R)-carnitine [cytoplasm] + O-acetylcarnitine [peroxisome] → (R)-carnitine [peroxisome] + O-acetylcarnitine [cytoplasm]. carnitine-acetylcarnitine carrier, no gene assigned.
- (R)-carnitine [mitochondrion] + O-acetylcarnitine [cytoplasm] → (R)-carnitine [cytoplasm] + O-acetylcarnitine [mitochondrion]. carnithine-acetylcarnithine carrier, encoded by YOR100C [Seq_4174].
- O-acetylcarnitine [cytoplasm] → O-acetylcarnitine [mitochondrion]. O-acetylcarnintine transport into mitochondria, encoded by YOR100C [Seq_4174].
- H+ [extracellular] + L-glutamine [extracellular] ⇌ H+ [cytoplasm] + L-glutamine [cytoplasm]. L-glutamine transport, encoded by YDR508C [Seq_1249] or YPL265W [Seq_1368] or YDR508C [Seq_1764] or YDR508C [Seq_21] or YPL265W [Seq_3448] or YDR508C [Seq_3911] or YDR508C [Seq_4278] or YDR508C [Seq_4658] or CIC11T00000001530.
- H2O + L-glutamine → ammonium + L-glutamate in the cytoplasm. glutaminase, encoded by YMR095C [Seq_3689]. PMID 3309138.
- H+ [vacuole] + L-glutamine [cytoplasm] → H+ [cytoplasm] + L-glutamine [vacuole]. L-glutamine transport, encoded by YJR001W [Seq_4411]. PMID 11274162.
- L-glutamine [cytoplasm] ⇌ L-glutamine [nucleus]. L-glutamine transport, no gene assigned.
- L-glutamine [cytoplasm] ⇌ L-glutamine [mitochondrion]. L-glutamine transport, no gene assigned. NOTES: added after Gapfilling (PR #185); MNXR100259
- ATP + H2O + L-glutamyl-tRNA(Gln) + L-glutamine → ADP + 2 H+ + L-glutamate + phosphate + Gln-tRNA(Gln) in the mitochondrion. Glutamyl-tRNA(Gln) amidotransferase subunit B, mitochondrial (Glu-AdT subunit B) (EC 6.3.5.-) (Cytochrome c oxidase assembly factor PET112), encoded by YBL080C [Seq_3038]. NOTES: added after new annotation (PR #142)
- H+ [extracellular] + L-histidine [extracellular] ⇌ H+ [cytoplasm] + L-histidine [cytoplasm]. L-histidine transport, encoded by YDR508C [Seq_1249] or YDR508C [Seq_1764] or YDR508C [Seq_21] or YDR508C [Seq_3911] or YDR508C [Seq_4278] or YDR508C [Seq_4658] or CIC11T00000001530.
- L-histidine + S-adenosyl-L-methionine → H+ + N(pros)-methyl-L-histidine + S-adenosyl-L-homocysteine in the cytoplasm. hnRNP arginine N-methyltransferase (EC 2.1.1.-), encoded by YBR034C [Seq_942]. PMID 8647869.
- H+ [vacuole] + L-histidine [cytoplasm] → H+ [cytoplasm] + L-histidine [vacuole]. L-histidine transport, vacuolar, encoded by YGR224W [Seq_2876] or YGR224W [Seq_4194] or YOL092W [Seq_4317] or YGR224W [Seq_4675] or CIC11T00000004804. PMID 15572352.
- L-histidine [vacuole] ⇌ L-histidine [cytoplasm]. Probable vacuolar amino acid transporter YPQ3 (PQ-loop repeat-containing protein 3) (Protein RTC2) (Restriction of telomere capping protein 2), encoded by YDR352W [Seq_37] or YOL092W [Seq_4317] or YDR352W [Seq_4691]. NOTES: added after new annotation (PR #142)
- L-histidine [cytoplasm] → L-histidine [mitochondrion]. L-histidine transport, mitochondrial, encoded by YOL092W [Seq_4317].
- H+ [extracellular] + L-isoleucine [extracellular] ⇌ H+ [cytoplasm] + L-isoleucine [cytoplasm]. L-isoleucine transport, encoded by YDR508C [Seq_1249] or YDR508C [Seq_1764] or YDR508C [Seq_21] or YDR508C [Seq_3911] or YDR508C [Seq_4278] or YDR508C [Seq_4658] or CIC11T00000001530.
- H+ [vacuole] + L-isoleucine [cytoplasm] → H+ [cytoplasm] + L-isoleucine [vacuole]. L-isoleucine transport, encoded by YJR001W [Seq_4411]. PMID 11274162.
- (S)-lactate [extracellular] + H+ [extracellular] → (S)-lactate [cytoplasm] + H+ [cytoplasm]. L-lactate transport, encoded by YKL217W [Seq_2449] or YKL217W [Seq_325]. PMID 10198029.
- H+ [extracellular] + L-leucine [extracellular] ⇌ H+ [cytoplasm] + L-leucine [cytoplasm]. L-leucine transport, encoded by YDR508C [Seq_1249] or YDR508C [Seq_1764] or YDR508C [Seq_21] or YDR508C [Seq_3911] or YDR508C [Seq_4278] or YDR508C [Seq_4658] or CIC11T00000001530.
- H+ [vacuole] + L-leucine [cytoplasm] → H+ [cytoplasm] + L-leucine [vacuole]. L-leucine transport, vacuoluar, encoded by YJR001W [Seq_4411]. PMID 11274162.
- H+ [extracellular] + L-lysine [extracellular] ⇌ H+ [cytoplasm] + L-lysine [cytoplasm]. L-lysine transport, encoded by YDR508C [Seq_1249] or YDR508C [Seq_1764] or YDR508C [Seq_21] or YNL268W [Seq_2822] or YDR508C [Seq_3911] or YDR508C [Seq_4278] or YDR508C [Seq_4658] or CIC11T00000001530.
- H+ [vacuole] + L-lysine [cytoplasm] → H+ [cytoplasm] + L-lysine [vacuole]. L-lysine transport, encoded by YGR224W [Seq_2876] or YGR224W [Seq_4194] or YOL092W [Seq_4317] or YGR224W [Seq_4675] or CIC11T00000004804. PMID 15572352.
- L-lysine [vacuole] ⇌ L-lysine [cytoplasm]. Probable vacuolar amino acid transporter YPQ3 (PQ-loop repeat-containing protein 3) (Protein RTC2) (Restriction of telomere capping protein 2), encoded by YDR352W [Seq_37] or YOL092W [Seq_4317] or YDR352W [Seq_4691]. NOTES: added after new annotation (PR #142)
- L-lysine [cytoplasm] → L-lysine [mitochondrion]. lysine transport, encoded by YOL092W [Seq_4317].
- H+ [extracellular] + L-phenylalanine [extracellular] ⇌ H+ [cytoplasm] + L-phenylalanine [cytoplasm]. L-phenylalanine transport, encoded by YDR508C [Seq_1249] or YDR508C [Seq_1764] or YDR508C [Seq_21] or YDR508C [Seq_3911] or YDR508C [Seq_4278] or YDR508C [Seq_4658] or CIC11T00000001530.
- H+ [extracellular] + L-proline [extracellular] ⇌ H+ [cytoplasm] + L-proline [cytoplasm]. L-proline transport, encoded by YDR508C [Seq_1249] or YDR508C [Seq_1764] or YDR508C [Seq_21] or YDR508C [Seq_3911] or YDR508C [Seq_4278] or YOR348C [Seq_4372] or YDR508C [Seq_4658] or YOR348C [Seq_5337] or CIC11T00000001530.
- L-proline [cytoplasm] ⇌ L-proline [mitochondrion]. L-proline transport, no gene assigned.
- ATP + L-proline + tRNA(Pro) → AMP + diphosphate + Pro-tRNA(Pro) in the mitochondrion. L-proline:tRNA(Pro) ligase (AMP-forming) (EC 6.1.1.15), encoded by YER087W [Seq_2230]. NOTES: added after new annotation (PR #142)
- H+ [extracellular] + L-serine [extracellular] ⇌ H+ [cytoplasm] + L-serine [cytoplasm]. L-serine transport, encoded by YDR508C [Seq_1249] or YPL265W [Seq_1368] or YFL055W [Seq_1561] or YDR508C [Seq_1764] or YDR508C [Seq_21] or YFL055W [Seq_2339] or YDR105C [Seq_3270] or YPL265W [Seq_3448] or YDR508C [Seq_3911] or YDR508C [Seq_4278] or YDR508C [Seq_4658] or CIC11T00000001530.
- L-serine [cytoplasm] ⇌ L-serine [endoplasmic reticulum]. L-serine transport, encoded by YDR508C [Seq_1249] or YDR508C [Seq_1764] or YDR508C [Seq_21] or YDR508C [Seq_3911] or YDR508C [Seq_4278] or YDR508C [Seq_4658] or CIC11T00000001530.
- L-serine [cytoplasm] ⇌ L-serine [mitochondrion]. serine transport, encoded by YDR508C [Seq_1249] or YDR508C [Seq_1764] or YDR508C [Seq_21] or YDR508C [Seq_3911] or YDR508C [Seq_4278] or YDR508C [Seq_4658] or CIC11T00000001530.
- L-serine [cytoplasm] ⇌ L-serine [endoplasmic reticulum membrane]. L-serine transport, cytoplasm-ER membrane, encoded by YDR508C [Seq_1249] or YDR508C [Seq_1764] or YDR508C [Seq_21] or YDR508C [Seq_3911] or YDR508C [Seq_4278] or YDR508C [Seq_4658] or CIC11T00000001530.
- H+ [extracellular] + L-threonine [extracellular] ⇌ H+ [cytoplasm] + L-threonine [cytoplasm]. L-threonine transport, encoded by YDR508C [Seq_1249] or YDR508C [Seq_1764] or YDR508C [Seq_21] or YDR508C [Seq_3911] or YDR508C [Seq_4278] or YDR508C [Seq_4658] or CIC11T00000001530. PMID 9489675.
- L-threonine [cytoplasm] → L-threonine [mitochondrion]. threonine transport, encoded by YDR508C [Seq_1249] or YDR508C [Seq_1764] or YDR508C [Seq_21] or YDR508C [Seq_3911] or YDR508C [Seq_4278] or YDR508C [Seq_4658] or CIC11T00000001530.
- ATP + bicarbonate + L-threonine → diphosphate + H2O + L-Threonylcarbamoyladenylate in the cytoplasm. ATP:L-threonyl,bicarbonate adenylyltransferase (EC 2.7.7.87), encoded by YGL169W [Seq_5529]. NOTES: added after new annotation (PR #142)
- L-threonine [cytoplasm] ⇌ L-threonine [vacuole]. L-threonine transport, vacuoluar, no gene assigned. NOTES: added after the Biolog update (PR #149); L-threonine_N Source
- H+ [extracellular] + L-tryptophan [extracellular] ⇌ H+ [cytoplasm] + L-tryptophan [cytoplasm]. L-tryptophan transport, encoded by YDR508C [Seq_1249] or YDR508C [Seq_1764] or YDR508C [Seq_21] or YDR508C [Seq_3911] or YDR508C [Seq_4278] or YDR508C [Seq_4658] or CIC11T00000001530. PMID 9573211.
- H+ [extracellular] + L-tyrosine [extracellular] ⇌ H+ [cytoplasm] + L-tyrosine [cytoplasm]. L-tyrosine transport, encoded by YDR508C [Seq_1249] or YDR508C [Seq_1764] or YDR508C [Seq_21] or YDR508C [Seq_3911] or YDR508C [Seq_4278] or YDR508C [Seq_4658] or CIC11T00000001530.
- H+ [vacuole] + L-tyrosine [cytoplasm] → H+ [cytoplasm] + L-tyrosine [vacuole]. L-tyrosine transport, encoded by YJR001W [Seq_4411]. PMID 15572352.
- H+ [extracellular] + L-valine [extracellular] ⇌ H+ [cytoplasm] + L-valine [cytoplasm]. L-valine transport, encoded by YDR508C [Seq_1249] or YDR508C [Seq_1764] or YDR508C [Seq_21] or YDR508C [Seq_3911] or YDR508C [Seq_4278] or YDR508C [Seq_4658] or CIC11T00000001530.
- L-valine [cytoplasm] ⇌ L-valine [mitochondrion]. valine transport, no gene assigned.
- lanosterol [extracellular] ⇌ lanosterol [cytoplasm]. lanosterol transport, encoded by YOR328W [Seq_1939] or YOR328W [Seq_2121] or YOR328W [Seq_2362] or YOR328W [Seq_2987]. PMID 12077145.
- lanosterol [cytoplasm] ⇌ lanosterol [endoplasmic reticulum membrane]. lanosterol transport, cytoplasm-ER membrane, no gene assigned.
- lanosterol [endoplasmic reticulum membrane] ⇌ lanosterol [lipid particle]. lanosterol transport, ER membrane-lipid particle, no gene assigned.
- N,N'-diformyldityrosine [cytoplasm] → N,N'-diformyldityrosine [extracellular]. N,N'-diformyldityrosine transport, encoded by YBR180W [Seq_677]. PMID 12455697.
- NAD [cytoplasm] → NAD [mitochondrion]. NAD transport, encoded by YIL006W [Seq_5016]. PMID 16291748, 9169870.
- dAMP [mitochondrion] + NAD [cytoplasm] → dAMP [cytoplasm] + NAD [mitochondrion]. NAD transport, encoded by YIL006W [Seq_5016]. PMID 16291748.
- AMP [mitochondrion] + NAD [cytoplasm] → AMP [cytoplasm] + NAD [mitochondrion]. NAD transport, encoded by YIL006W [Seq_5016]. PMID 16291748.
- dGMP [mitochondrion] + NAD [cytoplasm] → dGMP [cytoplasm] + NAD [mitochondrion]. NAD transport, encoded by YIL006W [Seq_5016]. PMID 16291748.
- nicotinate [extracellular] ⇌ nicotinate [cytoplasm]. nicotinate transport, encoded by YGR260W [Seq_2484] or YGR260W [Seq_278] or YGR260W [Seq_4549] or YGR260W [Seq_5425] or YGR260W [Seq_786]. PMID 10869563.
- H+ [cytoplasm] + nicotinate [cytoplasm] ⇌ H+ [mitochondrion] + nicotinate [mitochondrion]. nicotinate transport, no gene assigned. NOTES: added after Gapfilling (PR #185); MNXR101858
- H+ [cytoplasm] + ornithine [mitochondrion] → H+ [mitochondrion] + ornithine [cytoplasm]. ornithine transport, encoded by YOR130C [Seq_2802]. PMID 10428783.
- (R)-pantothenate [extracellular] + H+ [extracellular] ⇌ (R)-pantothenate [cytoplasm] + H+ [cytoplasm]. pantothenate transport, encoded by YCR028C [Seq_2357] or YCR028C [Seq_3539].
- phenethyl acetate [cytoplasm] → phenethyl acetate [extracellular]. phenethyl acetate transport, no gene assigned. PMID 10653746.
- H+ [extracellular] + phosphate [extracellular] ⇌ H+ [cytoplasm] + phosphate [cytoplasm]. phosphate transport, encoded by YML123C [Seq_2258] or YBR296C [Seq_3831] or YCR037C [Seq_4525] or YCR037C [Seq_4851].
- H+ [cytoplasm] + phosphate [cytoplasm] → H+ [mitochondrion] + phosphate [mitochondrion]. phosphate transport, encoded by YER053C [Seq_348] or YJR077C [Seq_191].
- H+ [extracellular] + potassium [extracellular] ⇌ H+ [cytoplasm] + potassium [cytoplasm]. potassium transport, encoded by YDR456W [Seq_1277] or YJL129C [Seq_4504]. PMID 3043197.
- sodium [vacuole] + potassium [vacuole] + chloride [vacuole] ⇌ potassium [cytoplasm] + sodium [cytoplasm] + chloride [cytoplasm]. Vacuolar cation-chloride cotransporter 1 (Vacuolar homolog of CCC family protein 1) (EC 3.6.3.7), encoded by YBR235W [Seq_5444]. NOTES: added after new annotation (PR #142)
- chloride [Golgi] ⇌ chloride [cytoplasm]. Anion/proton exchange transporter GEF1 (CLC protein GEF1) (ClC-A) (ClC-Y1) (Voltage-gated chloride channel) [Cleaved into: GEF1 N-terminal; GEF1 C-terminal], encoded by YJR040W [Seq_1246]. NOTES: added after new annotation (PR #142)
- chloride [extracellular] ⇌ chloride [cytoplasm]. chloride transport, encoded by YNL275W [Seq_4967]. NOTES:added for BiomassUpdate (PR #174)
- H+ [extracellular] + pyridoxine [extracellular] ⇌ H+ [cytoplasm] + pyridoxine [cytoplasm]. pyridoxine symport, encoded by YGL186C [Seq_1825]. PMID 12649274.
- H+ [extracellular] + S-adenosyl-L-methionine [extracellular] → H+ [cytoplasm] + S-adenosyl-L-methionine [cytoplasm]. S-adenosyl-L-methionine transport, encoded by YDR508C [Seq_1249] or YDR508C [Seq_1764] or YDR508C [Seq_21] or YDR508C [Seq_3911] or YDR508C [Seq_4278] or YDR508C [Seq_4658] or CIC11T00000001530.
- (2R,3S)-3-isopropylmalate + S-adenosyl-L-methionine → 3-hydroxy-2-isopropyl-4-methoxy-4-oxobutanoate + S-adenosyl-L-homocysteine in the cytoplasm. 3-isopropylmalate 3-methyltransferase (EC 2.1.1.145), encoded by YER175C [Seq_4802]. PMID 15147181.
- 2-(3-amino-3-carboxypropyl)-L-histidine + S-adenosyl-L-methionine → 2-[3-carboxy-3-(methylammonio)propyl]-L-histidine + H+ + S-adenosyl-L-homocysteine in the cytoplasm. diphthine synthase (EC 2.1.1.314), encoded by YLR172C [Seq_3421]. PMID 1508200.
- S-adenosyl-L-methionine [cytoplasm] ⇌ S-adenosyl-L-methionine [mitochondrion]. S-adenosyl-L-methionine transport, encoded by YNL003C [Seq_1655]. PMID 14609944.
- 2 S-adenosyl-L-methionine + Protein N6-(octanoyl)lysine + 2 Sulfur donor ⇌ 2 L-methionine + Protein N6-(lipoyl)lysine + 2 5'-Deoxyadenosine in the mitochondrion. protein N6-(octanoyl)lysine:sulfur sulfurtransferase (EC 2.8.1.8), encoded by YOR196C [Seq_1076]. NOTES: added after new annotation (PR #142)
- L-methionine [mitochondrion] → L-methionine [cytoplasm]. methionine transport, encoded by YDR508C [Seq_1249] or YDR508C [Seq_1764] or YDR508C [Seq_21] or YDR508C [Seq_3911] or YDR508C [Seq_4278] or YDR508C [Seq_4658] or CIC11T00000001530.
- octanoyl-ACP + 2 S-adenosyl-L-methionine + 2 Sulfur donor ⇌ 2 L-methionine + Lipoyl-[acp] + 2 5'-Deoxyadenosine in the mitochondrion. octanoyl-[acp]:sulfur sulfurtransferase (EC 2.8.1.8), encoded by YOR196C [Seq_1076]. NOTES: added after new annotation (PR #142)
- Apoprotein + Lipoyl-[acp] ⇌ ACP1 + Protein N6-(lipoyl)lysine in the mitochondrion. lipoyl-[acp]:protein N6-lipoyltransferase (EC 2.3.1.181), encoded by YLR239C [Seq_4543]. NOTES: added after new annotation (PR #142)
- octanoyl-ACP + Apoprotein ⇌ ACP1 + Protein N6-(octanoyl)lysine in the mitochondrion. octanoyl-[acp]:protein N6-octanoyltransferase (EC 2.3.1.181), encoded by YLR239C [Seq_4543]. NOTES: added after new annotation (PR #142)
- oxygen + S-adenosyl-L-methionine + zymosterol → ergosta-5,7,22,24(28)-tetraen-3beta-ol + H+ + 2 H2O + S-adenosyl-L-homocysteine in the cytoplasm. cholestenol delta-isomerase, lumped reaction, no gene assigned.
- ergosta-5,7,22,24(28)-tetraen-3beta-ol [cytoplasm] ⇌ ergosta-5,7,22,24(28)-tetraen-3beta-ol [endoplasmic reticulum]. ergosta-5,6,22,24,(28)-tetraen-3beta-ol transport, no gene assigned.
- ergosta-5,7,22,24(28)-tetraen-3beta-ol [extracellular] ⇌ ergosta-5,7,22,24(28)-tetraen-3beta-ol [cytoplasm]. ergosta-5,7,22,24(28)-tetraen-3beta-ol transport, no gene assigned.
- S-adenosyl-L-methionine [cytoplasm] ⇌ S-adenosyl-L-methionine [endoplasmic reticulum membrane]. S-adenosyl-L-methionine transport, cytoplasm-ER membrane, no gene assigned.
- S-adenosyl-L-methionine [cytoplasm] ⇌ S-adenosyl-L-methionine [nucleus]. S-adenosyl-L-methionine transport, no gene assigned. NOTES: added after Gapfilling (PR #185); MNXR95809
- S-adenosyl-L-methionine + L-lysine-[histone] ⇌ H+ + S-adenosyl-L-homocysteine + N6-methyl-L-lysine-[histone] in the nucleus. S-Adenosyl-L-methionine:histone-L-lysine N6-methyltransferase (EC 2.1.1.43), encoded by YHR119W [Seq_2980] or YJL168C [Seq_977]. NOTES: added after new annotation (PR #142)
- S-adenosyl-L-methionine + (R)-noradrenaline → H+ + S-adenosyl-L-homocysteine + L-Normetanephrine in the cytoplasm. S-Adenosyl-L-methionine:catechol O-methyltransferase (EC 2.1.1.6), encoded by Seq_947.
- S-adenosyl-L-methionine + (R)-adrenaline → H+ + S-adenosyl-L-homocysteine + L-Metanephrine in the cytoplasm. S-Adenosyl-L-methionine:catechol O-methyltransferase (EC 2.1.1.6), encoded by Seq_947.
- S-adenosyl-L-methionine + dopamine → H+ + S-adenosyl-L-homocysteine + 3-methoxytyramine in the cytoplasm. S-Adenosyl-L-methionine:catechol O-methyltransferase (EC 2.1.1.6), encoded by Seq_947.
- S-adenosyl-L-methionine + 3,4-dihydroxymandelic acid → H+ + S-adenosyl-L-homocysteine + vanillylmandelic acid in the cytoplasm. S-Adenosyl-L-methionine:catechol O-methyltransferase (EC 2.1.1.6), encoded by Seq_947.
- H+ [extracellular] + S-methyl-L-methionine [extracellular] → H+ [cytoplasm] + S-methyl-L-methionine [cytoplasm]. S-methylmethionine permease, encoded by YDR508C [Seq_1249] or YDR508C [Seq_1764] or YDR508C [Seq_21] or YDR508C [Seq_3911] or YDR508C [Seq_4278] or YDR508C [Seq_4658] or CIC11T00000001530.
- H+ [extracellular] + sodium [cytoplasm] ⇌ H+ [cytoplasm] + sodium [extracellular]. sodium proton antiporter, encoded by YDR456W [Seq_1277] or YLR138W [Seq_5072].
- H+ [cytoplasm] + spermine [extracellular] ⇌ H+ [extracellular] + spermine [cytoplasm]. spermine transport, encoded by YLL028W [Seq_1077] or YPR156C [Seq_3506] or YOR273C [Seq_3882] or YLL028W [Seq_932]. PMID 9920864.
- H+ [vacuole] + spermine [cytoplasm] ⇌ H+ [cytoplasm] + spermine [vacuole]. spermine transport, encoded by YLL028W [Seq_1077] or YPR156C [Seq_3506] or YOR273C [Seq_3882] or YLL028W [Seq_932]. PMID 11171066.
- sulphate [extracellular] → sulphate [cytoplasm]. sulfate uniport, encoded by YLR092W [Seq_1602].
- sulphate [cytoplasm] ⇌ sulphate [endoplasmic reticulum]. Putative sulfate transporter YPR003C, encoded by YPR003C [Seq_1553] or YPR003C [Seq_1779]. NOTES: added after new annotation (PR #142)
- H+ [extracellular] + thiamine [extracellular] → H+ [cytoplasm] + thiamine [cytoplasm]. thiamine transport, encoded by YOR192C [Seq_2102] or YOR192C [Seq_3412] or YOR192C [Seq_3919].
- UDP-D-galactose [cytoplasm] → UDP-D-galactose [Golgi]. UDPgalactose transport, encoded by YPL244C [Seq_1064]. PMID 11284009.
- H+ [extracellular] + uracil [extracellular] → H+ [cytoplasm] + uracil [cytoplasm]. uracil transport, encoded by YBL042C [Seq_1897] or YBL042C [Seq_2089].
- ribose-5-phosphate + uracil ⇌ H2O + pseudouridine 5'-phosphate in the cytoplasm. yUMP synthetase (EC 5.4.99.-, 5.4.99.25, 5.4.99.44, 5.4.99.45), encoded by YFL001W [Seq_4415] or YNL292W [Seq_4077] or YPL212C [Seq_478].
- uracil + aldehydo-D-ribose 5-phosphate ⇌ H2O + pseudouridine 5'-phosphate in the cytoplasm. uracil hydro-lyase (adding D-ribose 5-phosphate;pseudouridine-5'-phosphate-forming) (EC 4.2.1.70), encoded by Seq_2142.
- 2 H+ [extracellular] + urea [extracellular] ⇌ 2 H+ [cytoplasm] + urea [cytoplasm]. urea transport, encoded by YHL016C [Seq_1676].
- urea ⇌ H2O + Cyanamide in the cytoplasm. urea hydro-lyase (cyanamide-forming) (EC 4.2.1.69), encoded by YNL335W [Seq_2348]. NOTES: added after new annotation (PR #142)
- 2 H+ + H2O + urea ⇌ 2 ammonium + CO2 in the cytoplasm. Urea amidohydrolase (EC 3.5.1.5), no gene assigned.
- H+ [extracellular] + uridine [extracellular] → H+ [cytoplasm] + uridine [cytoplasm]. uridine transport, encoded by YBL042C [Seq_1897] or YBL042C [Seq_2089]. PMID 10827169.
- FMN [mitochondrion] + H+ [cytoplasm] + UMP [mitochondrion] + UTP [cytoplasm] → FMN [cytoplasm] + H+ [mitochondrion] + UMP [cytoplasm] + UTP [mitochondrion]. UTP transport, encoded by YBR192W [Seq_1339]. PMID 16844075.
- UMP [cytoplasm] ⇌ UMP [nucleus]. UMP transport, no gene assigned.
- UMP [extracellular] ⇌ UMP [cytoplasm]. UMP transport, no gene assigned. NOTES: added after the Biolog update (PR #149); rhea:27926;UMP_P Source
- UMP [cytoplasm] ⇌ UMP [endoplasmic reticulum]. UMP transport, no gene assigned. NOTES: added after Gapfilling (PR #185); MNXR105127
- dolichyl phosphate + UDP-N-acetyl-alpha-D-glucosamine ⇌ N-Acetyl-D-glucosaminyldiphosphodolichol + UMP in the endoplasmic reticulum. UDP-N-acetyl-D-glucosamine:dolichyl-phosphate N-acetyl-D-glucosamine phosphotransferase (EC 2.7.8.15), encoded by YBR243C [Seq_3291]. NOTES: added after new annotation (PR #142)
- UDP-N-acetyl-alpha-D-glucosamine + N-Acetyl-D-glucosaminyldiphosphodolichol ⇌ H+ + UDP + N,N'-Chitobiosyldiphosphodolichol in the endoplasmic reticulum. UDP-N-acetylglucosamine transferase subunit ALG14 (Asparagine-linked glycosylation protein 14) (EC 2.4.1.141), encoded by YBR070C [Seq_4690] and YGL047W [Seq_2762]. NOTES: added after new annotation (PR #142)
- 2 H+ [cytoplasm] + UMP [mitochondrion] + UTP [cytoplasm] → 2 H+ [mitochondrion] + UMP [cytoplasm] + UTP [mitochondrion]. UTP/UMP antiport, encoded by YBR192W [Seq_1339]. PMID 16194150.
- H2O [extracellular] ⇌ H2O [cytoplasm]. water diffusion, encoded by YPR192W [Seq_2010]. PMID 9765289.
- zymosterol [extracellular] ⇌ zymosterol [cell envelope]. zymosterol transport, encoded by YOR328W [Seq_1939] or YOR328W [Seq_2121] or YOR328W [Seq_2362] or YOR328W [Seq_2987]. PMID 12077145.
- zymosterol [cell envelope] ⇌ zymosterol [cytoplasm]. zymosterol transport, encoded by YOR328W [Seq_1939] or YOR328W [Seq_2121] or YOR328W [Seq_2362] or YOR328W [Seq_2987].
- zymosterol [cytoplasm] ⇌ zymosterol [endoplasmic reticulum membrane]. zymosterol transport, cytoplasm-ER membrane, no gene assigned.
- zymosterol [endoplasmic reticulum membrane] ⇌ zymosterol [lipid particle]. zymosterol transport, ER membrane-lipid particle, no gene assigned.
- H+ [cytoplasm] + trehalose [cytoplasm] ⇌ H+ [extracellular] + trehalose [extracellular]. trehalose transporter, encoded by YGR289C [Seq_3380] or YGR289C [Seq_4945]. PMID 10957961.
- mannosylinositol phosphorylceramide B' (C24) [Golgi] → 1.07241 mannosylinositol phosphorylceramide backbone [Golgi] + 0.284483 C18:0 chain [cytoplasm] + 0.368644 C24:0 chain [cytoplasm]. mannosylinositol phosphorylceramide B' (C24) [Golgi] SLIME rxn, no gene assigned. NOTES: pseudo-reaction part of the SLIMEr formalism (PR #112); units in mg/gDWh
- mannosylinositol phosphorylceramide backbone [Golgi] → mannosylinositol phosphorylceramide backbone [cytoplasm]. mannosylinositol phosphorylceramide transport, no gene assigned. NOTES: pseudo-reaction part of the SLIMEr formalism (PR #112); units in mg/gDWh
- mannosylinositol phosphorylceramide B' (C26) [Golgi] → 1.10046 mannosylinositol phosphorylceramide backbone [Golgi] + 0.284483 C18:0 chain [cytoplasm] + 0.396698 C26:0 chain [cytoplasm]. mannosylinositol phosphorylceramide B' (C26) [Golgi] SLIME rxn, no gene assigned. NOTES: pseudo-reaction part of the SLIMEr formalism (PR #112); units in mg/gDWh
- mannosylinositol phosphorylceramide C (C24) [Golgi] → 1.08841 mannosylinositol phosphorylceramide backbone [Golgi] + 0.284483 C18:0 chain [cytoplasm] + 0.368644 C24:0 chain [cytoplasm]. mannosylinositol phosphorylceramide C (C24) [Golgi] SLIME rxn, no gene assigned. NOTES: pseudo-reaction part of the SLIMEr formalism (PR #112); units in mg/gDWh
- mannosylinositol phosphorylceramide C (C26) [Golgi] → 1.11646 mannosylinositol phosphorylceramide backbone [Golgi] + 0.284483 C18:0 chain [cytoplasm] + 0.396698 C26:0 chain [cytoplasm]. mannosylinositol phosphorylceramide C (C26) [Golgi] SLIME rxn, no gene assigned. NOTES: pseudo-reaction part of the SLIMEr formalism (PR #112); units in mg/gDWh
- mannosylinositol phosphorylceramide A (C24) [Golgi] → 1.05641 mannosylinositol phosphorylceramide backbone [Golgi] + 0.284483 C18:0 chain [cytoplasm] + 0.368644 C24:0 chain [cytoplasm]. mannosylinositol phosphorylceramide A (C24) [Golgi] SLIME rxn, no gene assigned. NOTES: pseudo-reaction part of the SLIMEr formalism (PR #112); units in mg/gDWh
- mannosylinositol phosphorylceramide A (C26) [Golgi] → 1.08446 mannosylinositol phosphorylceramide backbone [Golgi] + 0.284483 C18:0 chain [cytoplasm] + 0.396698 C26:0 chain [cytoplasm]. mannosylinositol phosphorylceramide A (C26) [Golgi] SLIME rxn, no gene assigned. NOTES: pseudo-reaction part of the SLIMEr formalism (PR #112); units in mg/gDWh
- mannosylinositol phosphorylceramide B (C24) [Golgi] → 1.07241 mannosylinositol phosphorylceramide backbone [Golgi] + 0.284483 C18:0 chain [cytoplasm] + 0.368644 C24:0 chain [cytoplasm]. mannosylinositol phosphorylceramide B (C24) [Golgi] SLIME rxn, no gene assigned. NOTES: pseudo-reaction part of the SLIMEr formalism (PR #112); units in mg/gDWh
- mannosylinositol phosphorylceramide B (C26) [Golgi] → 1.10046 mannosylinositol phosphorylceramide backbone [Golgi] + 0.284483 C18:0 chain [cytoplasm] + 0.396698 C26:0 chain [cytoplasm]. mannosylinositol phosphorylceramide B (C26) [Golgi] SLIME rxn, no gene assigned. NOTES: pseudo-reaction part of the SLIMEr formalism (PR #112); units in mg/gDWh
- mannosylinositol phosphorylceramide D (C24) [Golgi] → 1.1044 mannosylinositol phosphorylceramide backbone [Golgi] + 0.284483 C18:0 chain [cytoplasm] + 0.368644 C24:0 chain [cytoplasm]. mannosylinositol phosphorylceramide D (C24) [Golgi] SLIME rxn, no gene assigned. NOTES: pseudo-reaction part of the SLIMEr formalism (PR #112); units in mg/gDWh
- mannosylinositol phosphorylceramide D (C26) [Golgi] → 1.13246 mannosylinositol phosphorylceramide backbone [Golgi] + 0.284483 C18:0 chain [cytoplasm] + 0.396698 C26:0 chain [cytoplasm]. mannosylinositol phosphorylceramide D (C26) [Golgi] SLIME rxn, no gene assigned. NOTES: pseudo-reaction part of the SLIMEr formalism (PR #112); units in mg/gDWh
- 1-phosphatidyl-1D-myo-inositol (1-16:0, 2-16:1) → 0.809028 1-phosphatidyl-1D-myo-inositol backbone + 0.256429 C16:0 chain + 0.254413 C16:1 chain in the cytoplasm. 1-phosphatidyl-1D-myo-inositol (1-16:0, 2-16:1) [cytoplasm] SLIME rxn, no gene assigned. NOTES: pseudo-reaction part of the SLIMEr formalism (PR #112); units in mg/gDWh
- 1-phosphatidyl-1D-myo-inositol (1-16:1, 2-16:1) → 0.807012 1-phosphatidyl-1D-myo-inositol backbone + 0.508826 C16:1 chain in the cytoplasm. 1-phosphatidyl-1D-myo-inositol (1-16:1, 2-16:1) [cytoplasm] SLIME rxn, no gene assigned. NOTES: pseudo-reaction part of the SLIMEr formalism (PR #112); units in mg/gDWh
- 1-phosphatidyl-1D-myo-inositol (1-18:0, 2-16:1) → 0.837082 1-phosphatidyl-1D-myo-inositol backbone + 0.254413 C16:1 chain + 0.284483 C18:0 chain in the cytoplasm. 1-phosphatidyl-1D-myo-inositol (1-18:0, 2-16:1) [cytoplasm] SLIME rxn, no gene assigned. NOTES: pseudo-reaction part of the SLIMEr formalism (PR #112); units in mg/gDWh
- 1-phosphatidyl-1D-myo-inositol (1-18:1, 2-16:1) → 0.835066 1-phosphatidyl-1D-myo-inositol backbone + 0.254413 C16:1 chain + 0.282467 C18:1 chain in the cytoplasm. 1-phosphatidyl-1D-myo-inositol (1-18:1, 2-16:1) [cytoplasm] SLIME rxn, no gene assigned. NOTES: pseudo-reaction part of the SLIMEr formalism (PR #112); units in mg/gDWh
- 1-phosphatidyl-1D-myo-inositol (1-16:0, 2-18:1) → 0.837082 1-phosphatidyl-1D-myo-inositol backbone + 0.256429 C16:0 chain + 0.282467 C18:1 chain in the cytoplasm. 1-phosphatidyl-1D-myo-inositol (1-16:0, 2-18:1) [cytoplasm] SLIME rxn, no gene assigned. NOTES: pseudo-reaction part of the SLIMEr formalism (PR #112); units in mg/gDWh
- 1-phosphatidyl-1D-myo-inositol (1-16:1, 2-18:1) → 0.835066 1-phosphatidyl-1D-myo-inositol backbone + 0.254413 C16:1 chain + 0.282467 C18:1 chain in the cytoplasm. 1-phosphatidyl-1D-myo-inositol (1-16:1, 2-18:1) [cytoplasm] SLIME rxn, no gene assigned. NOTES: pseudo-reaction part of the SLIMEr formalism (PR #112); units in mg/gDWh
- 1-phosphatidyl-1D-myo-inositol (1-18:0, 2-18:1) → 0.865136 1-phosphatidyl-1D-myo-inositol backbone + 0.284483 C18:0 chain + 0.282467 C18:1 chain in the cytoplasm. 1-phosphatidyl-1D-myo-inositol (1-18:0, 2-18:1) [cytoplasm] SLIME rxn, no gene assigned. NOTES: pseudo-reaction part of the SLIMEr formalism (PR #112); units in mg/gDWh
- 1-phosphatidyl-1D-myo-inositol (1-18:1, 2-18:1) → 0.86312 1-phosphatidyl-1D-myo-inositol backbone + 0.564934 C18:1 chain in the cytoplasm. 1-phosphatidyl-1D-myo-inositol (1-18:1, 2-18:1) [cytoplasm] SLIME rxn, no gene assigned. NOTES: pseudo-reaction part of the SLIMEr formalism (PR #112); units in mg/gDWh
- ergosteryl palmitoleate [endoplasmic reticulum membrane] → 0.633054 ergosterol ester backbone [endoplasmic reticulum membrane] + 0.254413 C16:1 chain [cytoplasm]. ergosteryl palmitoleate [endoplasmic reticulum membrane] SLIME rxn, no gene assigned. NOTES: pseudo-reaction part of the SLIMEr formalism (PR #112); units in mg/gDWh
- ergosterol ester backbone [endoplasmic reticulum membrane] ⇌ ergosterol ester backbone [cytoplasm]. ergosterol ester transport, ER membrane-cytoplasm, no gene assigned. NOTES: pseudo-reaction part of the SLIMEr formalism (PR #112); units in mg/gDWh
- ergosteryl oleate [endoplasmic reticulum membrane] → 0.661108 ergosterol ester backbone [endoplasmic reticulum membrane] + 0.282467 C18:1 chain [cytoplasm]. ergosteryl oleate [endoplasmic reticulum membrane] SLIME rxn, no gene assigned. NOTES: pseudo-reaction part of the SLIMEr formalism (PR #112); units in mg/gDWh
- phosphatidyl-L-serine (1-16:0, 2-16:1) [endoplasmic reticulum membrane] → 0.733964 phosphatidyl-L-serine backbone [endoplasmic reticulum membrane] + 0.256429 C16:0 chain [cytoplasm] + 0.254413 C16:1 chain [cytoplasm]. phosphatidyl-L-serine (1-16:0, 2-16:1) [endoplasmic reticulum membrane] SLIME rxn, no gene assigned. NOTES: pseudo-reaction part of the SLIMEr formalism (PR #112); units in mg/gDWh
- phosphatidyl-L-serine backbone [endoplasmic reticulum membrane] ⇌ phosphatidyl-L-serine backbone [cytoplasm]. phosphatidyl-L-serine transport, ER membrane-cytoplasm, no gene assigned. NOTES: pseudo-reaction part of the SLIMEr formalism (PR #112); units in mg/gDWh
- phosphatidyl-L-serine (1-16:1, 2-16:1) [endoplasmic reticulum membrane] → 0.731948 phosphatidyl-L-serine backbone [endoplasmic reticulum membrane] + 0.508826 C16:1 chain [cytoplasm]. phosphatidyl-L-serine (1-16:1, 2-16:1) [endoplasmic reticulum membrane] SLIME rxn, no gene assigned. NOTES: pseudo-reaction part of the SLIMEr formalism (PR #112); units in mg/gDWh